Organism: Bos taurus
Type: enzyme
EC: 4.1.1.11, 4.1.1.29
General function: Amino acid transport and metabolism
Specific function: Catalyzes the decarboxylation of L-aspartate, 3-sulfino-L-alanine (cysteine sulfinic acid), and L-cysteate to beta-alanine, hypotaurine and taurine, respectively. The preferred substrate is L-aspartate. Does not exhibit any decarboxylation activity toward glutamate.

Pathways
Taurine and Hypotaurine Metabolism (SMP0087214)

Associated metabolites
Pyridoxal 5'-phosphate

Protein: Glutamate decarboxylase-like protein 1 (gene GADL1, UniProt A6QM00, BMDBP01376)